TAS2R41: pathway-derived functional interactions
Reactome functional interaction network. Organism: Homo sapiens.

- TAS2R41 is functionally linked, without direction, to [same complex, shared input] GNAI1, GNAI2, GNAI3, GNAT3, GNB1, GNG2.
- TAS2R41 is functionally linked, without direction, to [same complex] GNB3, GNG13.
- TAS2R41 is inhibited by (-) [inhibition] GPSM1, GPSM3.